Tetrachlorodibenzodioxin (part 36 of 41)
Mus musculus, Comparative Toxicogenomics Database, MeSH D013749

- [Tetrachlorodibenzodioxin co-treated with Ethinyl Estradiol] results in increased expression of SLC1A6 mRNA (PMID 17942748)
- [Tetrachlorodibenzodioxin co-treated with Ethinyl Estradiol] results in increased expression of SLC20A1 mRNA (PMID 17942748)
- [Tetrachlorodibenzodioxin co-treated with Ethinyl Estradiol] results in increased expression of SLC20A2 mRNA (PMID 17942748)
- [Tetrachlorodibenzodioxin co-treated with Ethinyl Estradiol] results in decreased expression of SLC22A1 mRNA (PMID 17942748)
- [Tetrachlorodibenzodioxin co-treated with Ethinyl Estradiol] results in increased expression of SLC22A13 mRNA (PMID 17942748)
- [Tetrachlorodibenzodioxin co-treated with Ethinyl Estradiol] results in increased expression of SLC22A17 mRNA (PMID 17942748)
- [Tetrachlorodibenzodioxin co-treated with Ethinyl Estradiol] results in increased expression of SLC22A21 mRNA (PMID 17942748)
- [Tetrachlorodibenzodioxin co-treated with Ethinyl Estradiol] results in increased expression of SLC23A2 mRNA (PMID 17942748)
- [Tetrachlorodibenzodioxin co-treated with Ethinyl Estradiol] results in increased expression of SLC25A10 mRNA (PMID 17942748)
- [Tetrachlorodibenzodioxin co-treated with Ethinyl Estradiol] results in increased expression of SLC25A12 mRNA (PMID 17942748)
- [Tetrachlorodibenzodioxin co-treated with Ethinyl Estradiol] results in increased expression of SLC25A13 mRNA (PMID 17942748)
- [Tetrachlorodibenzodioxin co-treated with Ethinyl Estradiol] results in increased expression of SLC25A14 mRNA (PMID 17942748)
- [Tetrachlorodibenzodioxin co-treated with Ethinyl Estradiol] results in increased expression of SLC25A19 mRNA (PMID 17942748)
- [Tetrachlorodibenzodioxin co-treated with 2,4,5,2',4',5'-hexachlorobiphenyl co-treated with Diethylhexyl Phthalate co-treated with bisphenol A] results in increased expression of SLC25A20 mRNA (PMID 28433925)
- [Tetrachlorodibenzodioxin co-treated with Ethinyl Estradiol] results in increased expression of SLC25A25 mRNA (PMID 17942748)
- [TIPARP gene mutant form results in increased susceptibility to Tetrachlorodibenzodioxin] which results in increased expression of SLC25A28 mRNA (PMID 25975270)
- [TIPARP gene mutant form results in increased susceptibility to Tetrachlorodibenzodioxin] which results in decreased expression of SLC25A32 mRNA (PMID 25975270)
- [Tetrachlorodibenzodioxin co-treated with Ethinyl Estradiol] results in increased expression of SLC25A4 mRNA (PMID 17942748)
- [TIPARP gene mutant form results in increased susceptibility to Tetrachlorodibenzodioxin] which results in increased expression of SLC25A42 mRNA (PMID 25975270)
- [TIPARP gene mutant form results in increased susceptibility to Tetrachlorodibenzodioxin] which results in increased expression of SLC25A45 mRNA (PMID 25975270)
- [TIPARP gene mutant form results in increased susceptibility to Tetrachlorodibenzodioxin] which results in increased expression of SLC25A46 mRNA (PMID 25975270)
- [Tetrachlorodibenzodioxin co-treated with Ethinyl Estradiol] results in increased expression of SLC25A5 mRNA (PMID 17942748)
- [TIPARP gene mutant form results in increased susceptibility to Tetrachlorodibenzodioxin] which results in decreased expression of SLC25A51 mRNA (PMID 25975270)
- [Tetrachlorodibenzodioxin co-treated with Ethinyl Estradiol] results in increased expression of SLC26A2 mRNA (PMID 17942748)
- [Tetrachlorodibenzodioxin co-treated with Ethinyl Estradiol] results in increased expression of SLC26A4 mRNA (PMID 17942748)
- [Tetrachlorodibenzodioxin co-treated with 2,4,5,2',4',5'-hexachlorobiphenyl co-treated with Diethylhexyl Phthalate co-treated with bisphenol A] results in increased expression of SLC27A1 mRNA (PMID 28433925)
- [Tetrachlorodibenzodioxin co-treated with 2,4,5,2',4',5'-hexachlorobiphenyl co-treated with Diethylhexyl Phthalate co-treated with bisphenol A] results in increased expression of SLC27A2 mRNA (PMID 28433925)
- [Dietary Sucrose co-treated with Dietary Fats co-treated with bisphenol A co-treated with Diethylhexyl Phthalate co-treated with Tetrachlorodibenzodioxin co-treated with 2,4,5,2',4',5'-hexachlorobiphenyl] results in decreased expression of SLC27A4 mRNA (PMID 30722647)
- [Tetrachlorodibenzodioxin co-treated with Ethinyl Estradiol] results in increased expression of SLC27A5 mRNA (PMID 17942748)
- [Tetrachlorodibenzodioxin co-treated with Ethinyl Estradiol] results in increased expression of SLC29A1 mRNA (PMID 17942748)
- [Tetrachlorodibenzodioxin co-treated with Ethinyl Estradiol] results in increased expression of SLC2A1 mRNA (PMID 17942748)
- [Dietary Fats co-treated with Tetrachlorodibenzodioxin] results in decreased expression of SLC2A2 mRNA (PMID 27713108)
- Colforsin inhibits the reaction [Tetrachlorodibenzodioxin results in increased expression of SLC2A4 mRNA] (PMID 17407152)
- N-(2-(4-bromocinnamylamino)ethyl)-5-isoquinolinesulfonamide inhibits the reaction [Tetrachlorodibenzodioxin results in increased expression of SLC2A4 mRNA] (PMID 17407152)
- orientin inhibits the reaction [Tetrachlorodibenzodioxin results in decreased expression of SLC2A4 protein] (PMID 32044341)
- TNF protein affects the reaction [Tetrachlorodibenzodioxin results in decreased expression of SLC2A4 protein] (PMID 20181658)
- TNFRSF1A protein affects the reaction [Tetrachlorodibenzodioxin results in decreased expression of SLC2A4 protein] (PMID 20181658)
- U 0126 inhibits the reaction [Tetrachlorodibenzodioxin results in decreased expression of SLC2A4 protein] (PMID 20181658)
- [Tetrachlorodibenzodioxin co-treated with Ethinyl Estradiol] results in increased expression of SLC30A1 mRNA (PMID 17942748)
- [Tetrachlorodibenzodioxin co-treated with Ethinyl Estradiol] results in increased expression of SLC30A5 mRNA (PMID 17942748)
- [TIPARP gene mutant form results in increased susceptibility to Tetrachlorodibenzodioxin] which results in decreased expression of SLC30A5 mRNA (PMID 25975270)
- [Tetrachlorodibenzodioxin co-treated with Ethinyl Estradiol] results in increased expression of SLC30A6 mRNA (PMID 17942748)
- [Tetrachlorodibenzodioxin co-treated with Ethinyl Estradiol] results in increased expression of SLC31A1 mRNA (PMID 17942748)
- [TIPARP gene mutant form results in increased susceptibility to Tetrachlorodibenzodioxin] which results in increased expression of SLC34A2 mRNA (PMID 25975270)
- [Tetrachlorodibenzodioxin co-treated with Ethinyl Estradiol] results in increased expression of SLC34A3 mRNA (PMID 17942748)
- [Tetrachlorodibenzodioxin co-treated with Ethinyl Estradiol] results in increased expression of SLC35A4 mRNA (PMID 17942748)
- [TIPARP gene mutant form results in increased susceptibility to Tetrachlorodibenzodioxin] which results in decreased expression of SLC35A4 mRNA (PMID 25975270)
- [Tetrachlorodibenzodioxin co-treated with Ethinyl Estradiol] results in increased expression of SLC35B1 mRNA (PMID 17942748)
- [Tetrachlorodibenzodioxin co-treated with Ethinyl Estradiol] results in increased expression of SLC35B4 mRNA (PMID 17942748)
- [Tetrachlorodibenzodioxin co-treated with Ethinyl Estradiol] results in increased expression of SLC35C2 mRNA (PMID 17942748)
- [TIPARP gene mutant form results in increased susceptibility to Tetrachlorodibenzodioxin] which results in increased expression of SLC35D1 mRNA (PMID 25975270)
- [Tetrachlorodibenzodioxin co-treated with Ethinyl Estradiol] results in increased expression of SLC35E3 mRNA (PMID 17942748)
- [TIPARP gene mutant form results in increased susceptibility to Tetrachlorodibenzodioxin] which results in increased expression of SLC35F5 mRNA (PMID 25975270)
- [TIPARP gene mutant form results in increased susceptibility to Tetrachlorodibenzodioxin] which results in increased expression of SLC35G1 mRNA (PMID 25975270)
- [Tetrachlorodibenzodioxin co-treated with Ethinyl Estradiol] results in increased expression of SLC36A2 mRNA (PMID 17942748)
- [Tetrachlorodibenzodioxin co-treated with 2,4,5,2',4',5'-hexachlorobiphenyl co-treated with Diethylhexyl Phthalate co-treated with bisphenol A] results in increased expression of SLC37A4 mRNA (PMID 28433925)
- [Tetrachlorodibenzodioxin co-treated with Ethinyl Estradiol] results in increased expression of SLC37A4 mRNA (PMID 17942748)
- [TIPARP gene mutant form results in increased susceptibility to Tetrachlorodibenzodioxin] which results in decreased expression of SLC37A4 mRNA (PMID 25975270)
- [Tetrachlorodibenzodioxin co-treated with Ethinyl Estradiol] results in increased expression of SLC38A3 mRNA (PMID 17942748)
- [Tetrachlorodibenzodioxin co-treated with Lipopolysaccharides] results in increased methylation of SLC38A9 gene (PMID 21212295)
- [Tetrachlorodibenzodioxin co-treated with Ethinyl Estradiol] results in decreased expression of SLC39A11 mRNA (PMID 17942748)
- [TIPARP gene mutant form results in increased susceptibility to Tetrachlorodibenzodioxin] which results in decreased expression of SLC39A14 mRNA (PMID 25975270)
- [Tetrachlorodibenzodioxin co-treated with Ethinyl Estradiol] results in increased expression of SLC39A3 mRNA (PMID 17942748)
- [Tetrachlorodibenzodioxin co-treated with Ethinyl Estradiol] results in increased expression of SLC39A6 mRNA (PMID 17942748)
- [TIPARP gene mutant form results in increased susceptibility to Tetrachlorodibenzodioxin] which results in decreased expression of SLC39A6 mRNA (PMID 25975270)
- [Tetrachlorodibenzodioxin co-treated with Ethinyl Estradiol] results in increased expression of SLC39A7 mRNA (PMID 17942748)
- [Tetrachlorodibenzodioxin co-treated with Ethinyl Estradiol] results in increased expression of SLC39A8 mRNA (PMID 17942748)
- [Tetrachlorodibenzodioxin co-treated with Ethinyl Estradiol] results in increased expression of SLC3A2 mRNA (PMID 17942748)
- [TIPARP gene mutant form results in increased susceptibility to Tetrachlorodibenzodioxin] which results in decreased expression of SLC41A1 mRNA (PMID 25975270)
- [Tetrachlorodibenzodioxin co-treated with Ethinyl Estradiol] results in decreased expression of SLC43A1 mRNA (PMID 17942748)
- [TIPARP gene mutant form results in increased susceptibility to Tetrachlorodibenzodioxin] which results in decreased expression of SLC43A1 mRNA (PMID 25975270)
- [Tetrachlorodibenzodioxin co-treated with Ethinyl Estradiol] results in increased expression of SLC45A3 mRNA (PMID 17942748)
- [TIPARP gene mutant form results in increased susceptibility to Tetrachlorodibenzodioxin] which results in increased expression of SLC46A3 mRNA (PMID 25975270)
- [Tetrachlorodibenzodioxin co-treated with Ethinyl Estradiol] results in increased expression of SLC49A4 mRNA (PMID 17942748)
- [Tetrachlorodibenzodioxin co-treated with Ethinyl Estradiol] results in increased expression of SLC66A1 mRNA (PMID 17942748)
- [TIPARP gene mutant form results in increased susceptibility to Tetrachlorodibenzodioxin] which results in increased expression of SLC66A2 mRNA (PMID 25975270)
- [Tetrachlorodibenzodioxin co-treated with Ethinyl Estradiol] results in increased expression of SLC6A13 mRNA (PMID 17942748)
- [Tetrachlorodibenzodioxin co-treated with Ethinyl Estradiol] results in decreased expression of SLC6A6 mRNA (PMID 17942748)
- [TIPARP gene mutant form results in increased susceptibility to Tetrachlorodibenzodioxin] which results in increased expression of SLC6A6 mRNA (PMID 25975270)
- [Tetrachlorodibenzodioxin co-treated with Ethinyl Estradiol] results in increased expression of SLC6A9 mRNA (PMID 17942748)
- [Tetrachlorodibenzodioxin affects the methylation of SLC7A2 intron] which results in decreased expression of SLC7A2 mRNA (PMID 33017471, 33017471)
- [Tetrachlorodibenzodioxin co-treated with Ethinyl Estradiol] results in increased expression of SLC7A2 mRNA (PMID 17942748)
- [TIPARP gene mutant form results in increased susceptibility to Tetrachlorodibenzodioxin] which results in decreased expression of SLC7A5 mRNA (PMID 25975270)
- [Tetrachlorodibenzodioxin co-treated with Ethinyl Estradiol] results in increased expression of SLC7A8 mRNA (PMID 17942748)
- [Tetrachlorodibenzodioxin co-treated with Ethinyl Estradiol] results in increased expression of SLCO4A1 mRNA (PMID 17942748)
- [Tetrachlorodibenzodioxin co-treated with Ethinyl Estradiol] results in increased expression of SLFN3 mRNA (PMID 17942748)
- [Tetrachlorodibenzodioxin co-treated with Ethinyl Estradiol] results in increased expression of SLK mRNA (PMID 17942748)
- [Tetrachlorodibenzodioxin co-treated with Ethinyl Estradiol] results in increased expression of SLPI mRNA (PMID 17942748)
- [Tetrachlorodibenzodioxin co-treated with Ethinyl Estradiol] results in increased expression of SMAD1 mRNA (PMID 17942748)
- [Tetrachlorodibenzodioxin co-treated with Ethinyl Estradiol] results in increased expression of SMAD2 mRNA (PMID 17942748)
- [Tetrachlorodibenzodioxin results in increased expression of TGFB1 protein] which results in increased activity of SMAD2 protein (PMID 18467041)
- [Tetrachlorodibenzodioxin co-treated with Ethinyl Estradiol] results in decreased expression of SMAD3 mRNA (PMID 17942748)
- [TIPARP gene mutant form results in increased susceptibility to Tetrachlorodibenzodioxin] which results in increased expression of SMAD3 mRNA (PMID 25975270)
- [Tetrachlorodibenzodioxin co-treated with Ethinyl Estradiol] results in increased expression of SMAD4 mRNA (PMID 17942748)
- [Tetrachlorodibenzodioxin co-treated with Ethinyl Estradiol] results in increased expression of SMARCA2 mRNA (PMID 17942748)
- [Tetrachlorodibenzodioxin co-treated with Ethinyl Estradiol] results in increased expression of SMARCA4 mRNA (PMID 17942748)
- [Tetrachlorodibenzodioxin co-treated with Decitabine] results in increased expression of SMARCA5 mRNA (PMID 15251184)
- [Tetrachlorodibenzodioxin co-treated with Ethinyl Estradiol] results in increased expression of SMARCA5 mRNA (PMID 17942748)
- [Tetrachlorodibenzodioxin co-treated with Ethinyl Estradiol] results in increased expression of SMARCAD1 mRNA (PMID 17942748)
- [Tetrachlorodibenzodioxin co-treated with Ethinyl Estradiol] results in increased expression of SMARCC1 mRNA (PMID 17942748)
- [Tetrachlorodibenzodioxin co-treated with Ethinyl Estradiol] results in increased expression of SMARCD1 mRNA (PMID 17942748)
- [Tetrachlorodibenzodioxin co-treated with Ethinyl Estradiol] results in increased expression of SMARCD2 mRNA (PMID 17942748)
- [Tetrachlorodibenzodioxin co-treated with Ethinyl Estradiol] results in increased expression of SMARCE1 mRNA (PMID 17942748)
- [Tetrachlorodibenzodioxin co-treated with Ethinyl Estradiol] results in increased expression of SMC1A mRNA (PMID 17942748)
- [Tetrachlorodibenzodioxin co-treated with Ethinyl Estradiol] results in increased expression of SMC1B mRNA (PMID 17942748)
- [Tetrachlorodibenzodioxin co-treated with Ethinyl Estradiol] results in increased expression of SMC2 mRNA (PMID 17942748)
- [TIPARP gene mutant form results in increased susceptibility to Tetrachlorodibenzodioxin] which results in increased expression of SMCP mRNA (PMID 25975270)
- [Tetrachlorodibenzodioxin co-treated with Ethinyl Estradiol] results in increased expression of SMFN mRNA (PMID 17942748)
- [Tetrachlorodibenzodioxin co-treated with Ethinyl Estradiol] results in increased expression of SMN1 mRNA (PMID 17942748)
- [Tetrachlorodibenzodioxin co-treated with Ethinyl Estradiol] results in increased expression of SMNDC1 mRNA (PMID 17942748)
- [Decitabine co-treated with Tetrachlorodibenzodioxin] results in decreased expression of SMPD2 mRNA (PMID 15251184)
- [Tetrachlorodibenzodioxin co-treated with Ethinyl Estradiol] results in increased expression of SMPDL3A mRNA (PMID 17942748)
- [Tetrachlorodibenzodioxin co-treated with Ethinyl Estradiol] results in increased expression of SMPDL3B mRNA (PMID 17942748)
- [Tetrachlorodibenzodioxin co-treated with Ethinyl Estradiol] results in decreased expression of SMTN mRNA (PMID 17942748)
- [Tetrachlorodibenzodioxin co-treated with Ethinyl Estradiol] results in increased expression of SMU1 mRNA (PMID 17942748)
- [Tetrachlorodibenzodioxin co-treated with Ethinyl Estradiol] results in increased expression of SMYD4 mRNA (PMID 17942748)
- [Tetrachlorodibenzodioxin co-treated with Ethinyl Estradiol] results in increased expression of SMYD5 mRNA (PMID 17942748)
- [Tetrachlorodibenzodioxin co-treated with Ethinyl Estradiol] results in increased expression of SNAP29 mRNA (PMID 17942748)
- [Tetrachlorodibenzodioxin co-treated with Ethinyl Estradiol] results in decreased expression of SNAPC2 mRNA (PMID 17942748)
- [Tetrachlorodibenzodioxin co-treated with Ethinyl Estradiol] results in increased expression of SNCG mRNA (PMID 17942748)
- [TIPARP gene mutant form results in increased susceptibility to Tetrachlorodibenzodioxin] which results in decreased expression of SNHG5 mRNA (PMID 25975270)
- [Tetrachlorodibenzodioxin co-treated with Ethinyl Estradiol] results in increased expression of SNRK mRNA (PMID 17942748)
- [Tetrachlorodibenzodioxin co-treated with Ethinyl Estradiol] results in increased expression of SNRPA mRNA (PMID 17942748)
- [Tetrachlorodibenzodioxin co-treated with Ethinyl Estradiol] results in increased expression of SNRPA1 mRNA (PMID 17942748)
- [Tetrachlorodibenzodioxin co-treated with Ethinyl Estradiol] results in increased expression of SNRPB mRNA (PMID 17942748)
- [Tetrachlorodibenzodioxin co-treated with Ethinyl Estradiol] results in increased expression of SNRPC mRNA (PMID 17942748)
- [Tetrachlorodibenzodioxin co-treated with Ethinyl Estradiol] results in increased expression of SNRPD1 mRNA (PMID 17942748)
- [Tetrachlorodibenzodioxin co-treated with Ethinyl Estradiol] results in increased expression of SNRPE mRNA (PMID 17942748)
- [Tetrachlorodibenzodioxin co-treated with Ethinyl Estradiol] results in increased expression of SNU13 mRNA (PMID 17942748)
- [Tetrachlorodibenzodioxin co-treated with Ethinyl Estradiol] results in increased expression of SNUPN mRNA (PMID 17942748)
- [Tetrachlorodibenzodioxin co-treated with Ethinyl Estradiol] results in increased expression of SNX1 mRNA (PMID 17942748)
- [TIPARP gene mutant form results in increased susceptibility to Tetrachlorodibenzodioxin] which results in decreased expression of SNX10 mRNA (PMID 25975270)
- [Tetrachlorodibenzodioxin co-treated with Ethinyl Estradiol] results in increased expression of SNX11 mRNA (PMID 17942748)
- [Tetrachlorodibenzodioxin co-treated with Ethinyl Estradiol] results in increased expression of SNX12 mRNA (PMID 17942748)
- [Tetrachlorodibenzodioxin co-treated with Ethinyl Estradiol] results in increased expression of SNX13 mRNA (PMID 17942748)
- [Tetrachlorodibenzodioxin co-treated with Ethinyl Estradiol] results in increased expression of SNX16 mRNA (PMID 17942748)
- [Tetrachlorodibenzodioxin co-treated with Ethinyl Estradiol] results in increased expression of SNX2 mRNA (PMID 17942748)
- [Tetrachlorodibenzodioxin co-treated with Ethinyl Estradiol] results in increased expression of SNX3 mRNA (PMID 17942748)
- [Tetrachlorodibenzodioxin co-treated with Ethinyl Estradiol] results in increased expression of SNX4 mRNA (PMID 17942748)
- [Tetrachlorodibenzodioxin co-treated with Ethinyl Estradiol] results in increased expression of SNX5 mRNA (PMID 17942748)
- [Tetrachlorodibenzodioxin co-treated with 2,4,5,2',4',5'-hexachlorobiphenyl co-treated with Diethylhexyl Phthalate co-treated with bisphenol A] results in decreased expression of SOAT2 mRNA (PMID 28433925)
- [Tetrachlorodibenzodioxin co-treated with Ethinyl Estradiol] results in increased expression of SOCS1 mRNA (PMID 17942748)
- Cycloheximide promotes the reaction [Tetrachlorodibenzodioxin results in increased expression of SOCS2 mRNA] (PMID 15371557)
- Arachidonic Acid promotes the reaction [Tetrachlorodibenzodioxin results in increased expression of SOCS3 mRNA] (PMID 19063610)
- arachidonyltrifluoromethane inhibits the reaction [Tetrachlorodibenzodioxin results in increased expression of SOCS3 mRNA] (PMID 19063610)
- Colforsin inhibits the reaction [Tetrachlorodibenzodioxin results in increased expression of SOCS3 mRNA] (PMID 17407152)
- [Dietary Fats affects the susceptibility to Tetrachlorodibenzodioxin] which results in decreased expression of SOCS3 mRNA (PMID 28774668)
- N-(2-(4-bromocinnamylamino)ethyl)-5-isoquinolinesulfonamide inhibits the reaction [Tetrachlorodibenzodioxin results in increased expression of SOCS3 mRNA] (PMID 17407152)
- [TIPARP gene mutant form results in increased susceptibility to Tetrachlorodibenzodioxin] which results in increased expression of SOCS3 mRNA (PMID 25975270)
- [Tetrachlorodibenzodioxin co-treated with Ethinyl Estradiol] results in increased expression of SOCS5 mRNA (PMID 17942748)
- [Tetrachlorodibenzodioxin co-treated with Ethinyl Estradiol] results in increased expression of SOCS6 mRNA (PMID 17942748)
- actein inhibits the reaction [Tetrachlorodibenzodioxin results in increased expression of SOD2 mRNA] (PMID 28836330)
- [Tetrachlorodibenzodioxin co-treated with Ethinyl Estradiol] results in increased expression of SOD2 mRNA (PMID 17942748)
- actein inhibits the reaction [Tetrachlorodibenzodioxin results in decreased expression of SOD3 mRNA] (PMID 28836330)
- [Tetrachlorodibenzodioxin co-treated with Ethinyl Estradiol] results in increased expression of SOD3 mRNA (PMID 17942748)
- [Tetrachlorodibenzodioxin co-treated with Decitabine] results in increased expression of SON mRNA (PMID 15251184)
- [Tetrachlorodibenzodioxin co-treated with Ethinyl Estradiol] results in increased expression of SORBS3 mRNA (PMID 17942748)
- [Tetrachlorodibenzodioxin co-treated with Ethinyl Estradiol] results in increased expression of SORL1 mRNA (PMID 17942748)
- [TIPARP gene mutant form results in increased susceptibility to Tetrachlorodibenzodioxin] which results in increased expression of SOX17 mRNA (PMID 25975270)
- [Tetrachlorodibenzodioxin co-treated with Ethinyl Estradiol] results in increased expression of SOX4 mRNA (PMID 17942748)
- [Tetrachlorodibenzodioxin co-treated with Ethinyl Estradiol] results in increased expression of SOX5 mRNA (PMID 17942748)
- [Tetrachlorodibenzodioxin co-treated with Ethinyl Estradiol] results in increased expression of SOX6 mRNA (PMID 17942748)
- [Tetrachlorodibenzodioxin co-treated with Ethinyl Estradiol] results in increased expression of SOX9 mRNA (PMID 17942748)
- [tributyltin co-treated with Tetrachlorodibenzodioxin] results in decreased expression of SOX9 mRNA (PMID 22749964)
- [Tetrachlorodibenzodioxin co-treated with Decitabine] results in increased expression of SP1 mRNA (PMID 15251184)
- [Tetrachlorodibenzodioxin co-treated with Ethinyl Estradiol] results in increased expression of SP3 mRNA (PMID 17942748)
- [TIPARP gene mutant form results in increased susceptibility to Tetrachlorodibenzodioxin] which results in decreased expression of SP4 mRNA (PMID 25975270)
- actein inhibits the reaction [Tetrachlorodibenzodioxin results in decreased expression of SP7 mRNA] (PMID 28836330)
- [Tetrachlorodibenzodioxin co-treated with Ethinyl Estradiol] results in increased expression of SPA17 mRNA (PMID 17942748)
- [Tetrachlorodibenzodioxin co-treated with Ethinyl Estradiol] results in increased expression of SPAG5 mRNA (PMID 17942748)
- [Tetrachlorodibenzodioxin co-treated with Ethinyl Estradiol] results in increased expression of SPARC mRNA (PMID 17942748)
- [Tetrachlorodibenzodioxin co-treated with Ethinyl Estradiol] results in increased expression of SPARCL1 mRNA (PMID 17942748)
- [Tetrachlorodibenzodioxin co-treated with Ethinyl Estradiol] results in increased expression of SPART mRNA (PMID 17942748)
- [Tetrachlorodibenzodioxin affects the methylation of SPATA13 intron] which results in increased expression of SPATA13 mRNA (PMID 33017471, 33017471)
- [Tetrachlorodibenzodioxin co-treated with Ethinyl Estradiol] results in increased expression of SPATA3 mRNA (PMID 17942748)
- [Tetrachlorodibenzodioxin co-treated with Ethinyl Estradiol] results in increased expression of SPDEF mRNA (PMID 17942748)
- [Tetrachlorodibenzodioxin co-treated with Ethinyl Estradiol] results in increased expression of SPEG mRNA (PMID 17942748)
- [Tetrachlorodibenzodioxin co-treated with Ethinyl Estradiol] results in increased expression of SPG7 mRNA (PMID 17942748)
- [Tetrachlorodibenzodioxin co-treated with Ethinyl Estradiol] results in decreased expression of SPOCK2 mRNA (PMID 17942748)
- [Tetrachlorodibenzodioxin co-treated with Ethinyl Estradiol] results in increased expression of SPON2 mRNA (PMID 17942748)
- [Tetrachlorodibenzodioxin co-treated with Ethinyl Estradiol] results in increased expression of SPP1 mRNA (PMID 17942748)
- [Tetrachlorodibenzodioxin co-treated with Decitabine] results in increased expression of SPRR2A mRNA (PMID 15251184)
- [Tetrachlorodibenzodioxin co-treated with Ethinyl Estradiol] results in increased expression of SPRR2A mRNA (PMID 17942748)
- Tetrachlorodibenzodioxin inhibits the reaction [Estradiol results in increased expression of SPRR2A1 mRNA] (PMID 24052564)
- [Tetrachlorodibenzodioxin co-treated with Ethinyl Estradiol] results in decreased expression of SPRR2D mRNA (PMID 17942748)
- [Tetrachlorodibenzodioxin co-treated with Ethinyl Estradiol] results in increased expression of SPSB2 mRNA (PMID 17942748)
- [Tetrachlorodibenzodioxin co-treated with Ethinyl Estradiol] results in increased expression of SPSB3 mRNA (PMID 17942748)
- [Tetrachlorodibenzodioxin co-treated with Ethinyl Estradiol] results in decreased expression of SPTBN1 mRNA (PMID 17942748)
- [TIPARP gene mutant form results in increased susceptibility to Tetrachlorodibenzodioxin] which results in decreased expression of SPTY2D1 mRNA (PMID 25975270)
- [Tetrachlorodibenzodioxin co-treated with 2,4,5,2',4',5'-hexachlorobiphenyl co-treated with Diethylhexyl Phthalate co-treated with bisphenol A] results in decreased expression of SQLE mRNA (PMID 28433925)
- [Tetrachlorodibenzodioxin co-treated with Ethinyl Estradiol] results in increased expression of SQLE mRNA (PMID 17942748)
- [Tetrachlorodibenzodioxin co-treated with Ethinyl Estradiol] results in increased expression of SQSTM1 mRNA (PMID 17942748)
- [Tetrachlorodibenzodioxin co-treated with Ethinyl Estradiol] results in increased expression of SRA1 mRNA (PMID 17942748)
- Tetrachlorodibenzodioxin promotes the reaction [Lipopolysaccharides results in increased expression of SRA1 mRNA] (PMID 23999131)
- 2-(2-amino-3-methoxyphenyl)-4H-1-benzopyran-4-one inhibits the reaction [Tetrachlorodibenzodioxin results in increased phosphorylation of SRC protein] (PMID 19782052)
- 3'-methoxy-4'-nitroflavone inhibits the reaction [Tetrachlorodibenzodioxin results in increased phosphorylation of SRC protein] (PMID 19782052)
- AG 1879 inhibits the reaction [Tetrachlorodibenzodioxin results in increased phosphorylation of SRC protein] (PMID 19782052)
- [AG 1879 results in decreased activity of SRC protein] inhibits the reaction [Tetrachlorodibenzodioxin results in increased phosphorylation of SRC protein] (PMID 23639249)
- [AG 1879 results in decreased activity of SRC protein] inhibits the reaction [Tetrachlorodibenzodioxin results in increased phosphorylation of STAT3 protein] (PMID 23639249)
- [AG 1879 results in decreased activity of SRC protein] which results in decreased susceptibility to Tetrachlorodibenzodioxin (PMID 23639249)
- Calcium deficiency inhibits the reaction [Tetrachlorodibenzodioxin results in increased phosphorylation of SRC protein] (PMID 19782052)
- SRC protein inhibits the reaction [Tetrachlorodibenzodioxin results in increased expression of TGFB1 mRNA] (PMID 14708085)
- SRC protein promotes the reaction [Tetrachlorodibenzodioxin affects the expression of TFAP2C mRNA] (PMID 14708085)
- SRC protein promotes the reaction [Tetrachlorodibenzodioxin affects the expression of TRP53 mRNA] (PMID 14708085)
- SRC protein promotes the reaction [Tetrachlorodibenzodioxin results in decreased abundance of Glycogen] (PMID 11882352)
- SRC protein promotes the reaction [Tetrachlorodibenzodioxin results in decreased uptake of Glucose] (PMID 11990355)
- SRC protein promotes the reaction [Tetrachlorodibenzodioxin results in increased expression of STAT3 mRNA] (PMID 14708085)
- SRC protein promotes the reaction [Tetrachlorodibenzodioxin results in increased expression of TGFA mRNA] (PMID 14708085)
- SRC protein results in increased susceptibility to Tetrachlorodibenzodioxin (PMID 11882352)
- TGFA gene mutant form inhibits the reaction [Tetrachlorodibenzodioxin results in increased expression of SRC mRNA] (PMID 16906519)
- [Tetrachlorodibenzodioxin co-treated with Ethinyl Estradiol] results in increased expression of SRD5A3 mRNA (PMID 17942748)
- 2,4,5,2',4',5'-hexachlorobiphenyl promotes the reaction [Tetrachlorodibenzodioxin results in decreased expression of SREBF1 mRNA] (PMID 21851831)
- [bisphenol A co-treated with Tetrachlorodibenzodioxin co-treated with 2,4,5,2',4',5'-hexachlorobiphenyl co-treated with Diethylhexyl Phthalate] affects the reaction [[Dietary Fats co-treated with Sucrose] affects the expression of SREBF1 mRNA] (PMID 25909471)
- Dietary Fats promotes the reaction [Tetrachlorodibenzodioxin results in decreased expression of SREBF1 mRNA] (PMID 27713108)
- [Dietary Sucrose co-treated with Dietary Fats co-treated with bisphenol A co-treated with Diethylhexyl Phthalate co-treated with Tetrachlorodibenzodioxin co-treated with 2,4,5,2',4',5'-hexachlorobiphenyl] results in increased expression of SREBF1 mRNA (PMID 30722647)
- [Tetrachlorodibenzodioxin co-treated with bisphenol A co-treated with 2,4,5,2',4',5'-hexachlorobiphenyl co-treated with Diethylhexyl Phthalate] inhibits the reaction [Dietary Fats results in increased expression of SREBF1 mRNA] (PMID 23756648)
